lafutidine
organism not stated, Comparative Toxicogenomics Database, MeSH C076948

Lafutidine results in decreased activity of protein:
- HRH2 (PMID 19755835)

Interactions in context:
- lafutidine binds to and results in decreased activity of HRH2 protein (PMID 10671773, 11535926, 16337938)
